ATP-dependent helicase HepA
KEGG ortholog K03580
Symbol: hepA
EC: 5.6.2.-

[Functional classification]
  KEGG Orthology (KO) > Brite Hierarchies > Protein families: genetic information processing > Transcription machinery
  Transcription machinery > Prokaryotic type > Bacterial type > Other transcription-related factors > RNA polymerase-associated proteins

[Genes in model organisms]
  Escherichia coli K-12 MG1655: rapA
  Pseudomonas aeruginosa PAO1: PA3308

[Cross-references]
  COG: COG0553

[References]
  Jin DJ et al. Structure and function of RapA: a bacterial Swi2/Snf2 protein required for RNA polymerase recycling in transcription. Biochim Biophys Acta 1809:470-5 (2011) doi:10.1016/j.bbagrm.2011.03.003
  Sukhodolets MV et al. RapA, a bacterial homolog of SWI2/SNF2, stimulates RNA polymerase recycling in transcription. Genes Dev 15:3330-41 (2001) doi:10.1101/gad.936701
